Reaction: diphosphate (MNXM11) + AMP (MNXM728294) + Phosphatidylglycerol (dioctadec-11-enoyl, n-C18:1) (MNXM731815) = (9Z)-octadecenoate (MNXM1364393) + 2-Acyl-sn-glycero-3-phosphoglycerol (n-C18:1) (MNXM3455) + ATP (MNXM3)
Mass and charge balanced.
Compounds:
- diphosphate (MNXM11; chebi:33019), HO7P2, charge -3, SMILES [H]OP(=O)([O-])OP(=O)([O-])[O-]
- AMP (MNXM728294; chebi:456215), C10H12N5O7P, charge -2, SMILES NC1=NC=NC2=C1N=CN2[C@@H]1O[C@H](COP(=O)([O-])[O-])[C@@H](O)[C@H]1O
- Phosphatidylglycerol (dioctadec-11-enoyl, n-C18:1) (MNXM731815; biggM:pg181), C42H78O10P, charge -1, SMILES CCCCCCC=CCCCCCCCCCC(=O)OCC(COP(=O)([O-])OCC(O)CO)OC(=O)CCCCCCCCCC=CCCCCCC
- (9Z)-octadecenoate (MNXM1364393; chebi:30823), C18H33O2, charge -1, SMILES CCCCCCCC/C=C\CCCCCCCC(=O)[O-]
- 2-Acyl-sn-glycero-3-phosphoglycerol (n-C18:1) (MNXM3455; biggM:2agpg181), C24H46O9P, charge -1, SMILES CCCCCCC=CCCCCCCCCCC(=O)OCC(O)COP(=O)([O-])OCC(O)CO
- ATP (MNXM3; chebi:30616), C10H12N5O13P3, charge -4, SMILES NC1=NC=NC2=C1N=CN2[C@@H]1O[C@H](COP(=O)([O-])OP(=O)([O-])OP(=O)([O-])[O-])[C@@H](O)[C@H]1O

The same reaction in each source database:
- BiGG: AMP C10H12N5O7P + Phosphatidylglycerol (dioctadec-11-enoyl, n-C18:1) + Diphosphate = 2-Acyl-sn-glycero-3-phosphoglycerol (n-C18:1) + ATP C10H12N5O13P3 + Octadecenoate (n-C18:1)

Names: 2-acyl-glycerophospho-glycerol acyltransferase (n-C18:1)

Source identifiers: BiGG 2AGPGAT181
MetaNetX MNXR94777
